Pathway figure: Anthocyanin Biosynthesis Induced by MYB Transcription Factors in Plants
Paper: Anthocyanin Biosynthesis Induced by MYB Transcription Factors in Plants. Changxia Li, et al. Int J Mol Sci. 2022 Oct;23(19):11701. PMC9570290, F1

Caption: The signaling pathway medicated by MYB TFs during anthocyanin biosynthesis, such as JA signaling pathway (A), cytokinins (CKs) signaling pathway (B), temperature-induced (C), light signal (D), 26S proteasome pathway (E). JA, jasmonic acid; MeJA, jasmonic acid methyl ester.
